Pathway figure: Transcriptome Sequencing and Annotation for the Jamaican Fruit Bat (Artibeus jamaicensis)
Paper: Transcriptome Sequencing and Annotation for the Jamaican Fruit Bat (Artibeus jamaicensis). Timothy I. Shaw, et al. PLoS One. 2012;7(11):e48472. PMC3499531, F6
Candidate Homo sapiens genes, from OCR of the figure and alias matching: ING1, CST2, MAPK3, RAC3, SEA, MAP2, RAC2

Caption: A graphical representation for two KEGG pathways: (A) B cell receptor signaling pathway and (B) natural killer cell-mediated cytotoxicity. Because the original KEGG graph is much larger, we only present the center genes and genes neighboring these central nodes. If mapped, genes representing nodes were either highlighted with light green or light blue colors. Genes highlighted with light blue contain SNPs.
